sodium arsenite (part 13 of 66)
Homo sapiens, Comparative Toxicogenomics Database, MeSH C017947

- CAT gene polymorphism affects the susceptibility to sodium arsenite (PMID 25395496)
- CAT protein inhibits the reaction [Ethanol promotes the reaction [sodium arsenite results in increased expression of PTGS2 mRNA]] (PMID 26220687)
- CAT protein inhibits the reaction [sodium arsenite promotes the reaction [Ethanol results in increased expression of PTGS2 mRNA]] (PMID 26220687)
- CAT protein inhibits the reaction [sodium arsenite results in decreased expression of CDC25A mRNA] (PMID 26148435)
- CAT protein inhibits the reaction [sodium arsenite results in increased abundance of Hydrogen Peroxide] (PMID 11641398)
- CAT protein inhibits the reaction [sodium arsenite results in increased abundance of Reactive Oxygen Species] (PMID 22869613)
- CAT protein inhibits the reaction [sodium arsenite results in increased expression of CYP1A1 mRNA] (PMID 19033395)
- CAT protein results in decreased susceptibility to sodium arsenite (PMID 8526746)
- epigallocatechin gallate inhibits the reaction [sodium arsenite affects the expression of CAT mRNA] (PMID 38146662)
- protocatechualdehyde inhibits the reaction [sodium arsenite results in decreased activity of CAT protein] (PMID 29732668)
- [sodium arsenite co-treated with Cadmium Chloride co-treated with chromic oxide co-treated with chromous chloride co-treated with lead acetate] results in decreased expression of CAT mRNA (PMID 12634122)
- sodium arsenite inhibits the reaction [HRAS protein mutant form results in increased activity of CAT protein] (PMID 25199681)
- sodium arsenite results in decreased expression of and results in decreased activity of CAT protein (PMID 16600567)
- CAV1 protein results in increased susceptibility to sodium arsenite (PMID 12640124)
- [sodium arsenite results in increased abundance of Arsenic] which results in decreased expression of CAV1 mRNA (PMID 39836092)
- Wortmannin inhibits the reaction [CAV1 protein results in increased susceptibility to sodium arsenite] (PMID 12640124)
- [[sodium arsenite results in increased abundance of Arsenic] co-treated with [manganese chloride results in increased abundance of Manganese]] results in decreased expression of CAV2 mRNA (PMID 39836092)
- [sodium arsenite results in increased abundance of Arsenic] which results in decreased expression of CAV2 mRNA (PMID 39836092)
- [sodium arsenite results in increased abundance of Arsenic] which results in increased expression of CBLB mRNA (PMID 39836092)
- [sodium arsenite results in increased abundance of Arsenic] which results in increased expression of CBLL1 mRNA (PMID 39836092)
- [[sodium arsenite results in increased abundance of Arsenic] co-treated with [manganese chloride results in increased abundance of Manganese]] results in increased expression of CBR1 mRNA (PMID 39836092)
- [sodium arsenite results in increased abundance of Arsenic] which results in increased expression of CBR1 mRNA (PMID 39836092)
- [sodium arsenite results in increased abundance of arsenite] which results in increased expression of CBR1 mRNA (PMID 32076005)
- [sodium arsenite results in increased abundance of Arsenic] which results in increased expression of CBR3 mRNA (PMID 39836092)
- [sodium arsenite results in increased abundance of Arsenic] which results in decreased expression of CBR4 mRNA (PMID 39836092)
- [sodium arsenite results in increased abundance of Arsenic] which results in decreased expression of CBS mRNA (PMID 39836092)
- [[sodium arsenite results in increased abundance of Arsenic] co-treated with [manganese chloride results in increased abundance of Manganese]] results in increased expression of CBX4 mRNA (PMID 39836092)
- [sodium arsenite results in increased abundance of Arsenic] which results in increased expression of CBX4 mRNA (PMID 39836092)
- sodium arsenite promotes the reaction [H3-3A protein binds to CBX5 protein] (PMID 37734572)
- [[sodium arsenite results in increased abundance of Arsenic] co-treated with [manganese chloride results in increased abundance of Manganese]] results in increased expression of CBX6 mRNA (PMID 39836092)
- [sodium arsenite results in increased abundance of Arsenic] which results in increased expression of CBX6 mRNA (PMID 39836092)
- Emetine inhibits the reaction [sodium arsenite affects the localization of CCAR1 protein] (PMID 19073175)
- Nocodazole inhibits the reaction [sodium arsenite affects the localization of CCAR1 protein] (PMID 19073175)
- [sodium arsenite results in increased abundance of Arsenic] which results in decreased expression of CCAR2 mRNA (PMID 39836092)
- [[sodium arsenite results in increased abundance of Arsenic] co-treated with [manganese chloride results in increased abundance of Manganese]] results in decreased expression of CCBE1 mRNA (PMID 39836092)
- [sodium arsenite results in increased abundance of Arsenic] which results in decreased expression of CCBE1 mRNA (PMID 39836092)
- [[sodium arsenite results in increased abundance of Arsenic] co-treated with [manganese chloride results in increased abundance of Manganese]] results in decreased expression of CCDC136 mRNA (PMID 39836092)
- [[sodium arsenite results in increased abundance of Arsenic] co-treated with [manganese chloride results in increased abundance of Manganese]] results in decreased expression of CCDC14 mRNA (PMID 39836092)
- [[sodium arsenite results in increased abundance of Arsenic] co-treated with [manganese chloride results in increased abundance of Manganese]] results in decreased expression of CCDC144NL-AS1 mRNA (PMID 39836092)
- [sodium arsenite results in increased abundance of Arsenic] which results in decreased expression of CCDC150 mRNA (PMID 39836092)
- [sodium arsenite co-treated with Tretinoin] results in increased expression of CCDC167 protein (PMID 39571964)
- [[sodium arsenite results in increased abundance of Arsenic] co-treated with [manganese chloride results in increased abundance of Manganese]] results in increased expression of CCDC43 mRNA (PMID 39836092)
- [sodium arsenite results in increased abundance of Arsenic] which results in increased expression of CCDC43 mRNA (PMID 39836092)
- [[sodium arsenite results in increased abundance of Arsenic] co-treated with [manganese chloride results in increased abundance of Manganese]] results in increased expression of CCDC59 mRNA (PMID 39836092)
- [sodium arsenite results in increased abundance of Arsenic] which results in increased expression of CCDC59 mRNA (PMID 39836092)
- [sodium arsenite results in increased abundance of Arsenic] which results in increased expression of CCDC6 mRNA (PMID 39836092)
- [[sodium arsenite results in increased abundance of Arsenic] co-treated with [manganese chloride results in increased abundance of Manganese]] results in decreased expression of CCDC74A mRNA (PMID 39836092)
- [sodium arsenite results in increased abundance of Arsenic] which results in decreased expression of CCDC74A mRNA (PMID 39836092)
- [[sodium arsenite results in increased abundance of Arsenic] co-treated with [manganese chloride results in increased abundance of Manganese]] results in decreased expression of CCDC74B mRNA (PMID 39836092)
- [sodium arsenite results in increased abundance of Arsenic] which results in decreased expression of CCDC74B mRNA (PMID 39836092)
- [[sodium arsenite results in increased abundance of Arsenic] co-treated with [manganese chloride results in increased abundance of Manganese]] results in increased expression of CCDC77 mRNA (PMID 39836092)
- [sodium arsenite results in increased abundance of Arsenic] which results in increased expression of CCDC77 mRNA (PMID 39836092)
- [[sodium arsenite results in increased abundance of Arsenic] co-treated with [manganese chloride results in increased abundance of Manganese]] results in decreased expression of CCDC85A mRNA (PMID 39836092)
- [sodium arsenite results in increased abundance of Arsenic] which results in decreased expression of CCDC85A mRNA (PMID 39836092)
- [[sodium arsenite results in increased abundance of Arsenic] co-treated with [manganese chloride results in increased abundance of Manganese]] results in increased expression of CCDC86 mRNA (PMID 39836092)
- [sodium arsenite results in increased abundance of Arsenic] which results in increased expression of CCDC86 mRNA (PMID 39836092)
- [[sodium arsenite results in increased abundance of Arsenic] co-treated with [manganese chloride results in increased abundance of Manganese]] results in decreased expression of CCDC88A mRNA (PMID 39836092)
- [sodium arsenite results in increased abundance of Arsenic] which results in decreased expression of CCDC88A mRNA (PMID 39836092)
- [sodium arsenite results in increased abundance of arsenite] which results in decreased expression of CCDC88C mRNA (PMID 38630284)
- sodium arsenite promotes the reaction [CCDC9 protein binds to Ribonucleotides] (PMID 30528433)
- [[sodium arsenite results in increased abundance of Arsenic] co-treated with [manganese chloride results in increased abundance of Manganese]] results in decreased expression of CCDC92 mRNA (PMID 39836092)
- [sodium arsenite results in increased abundance of Arsenic] which results in decreased expression of CCDC92 mRNA (PMID 39836092)
- Enalapril inhibits the reaction [sodium arsenite results in increased secretion of CCL2 protein] (PMID 28973481)
- ERN1 affects the reaction [sodium arsenite results in increased secretion of CCL2 protein] (PMID 28973481)
- HIF1A affects the reaction [sodium arsenite results in increased secretion of CCL2 protein] (PMID 28973481)
- [sodium arsenite results in increased abundance of Arsenic] which results in increased expression of CCL2 mRNA (PMID 36669534)
- Valsartan inhibits the reaction [sodium arsenite results in increased secretion of CCL2 protein] (PMID 28973481)
- XBP1 affects the reaction [sodium arsenite results in increased secretion of CCL2 protein] (PMID 28973481)
- [sodium arsenite results in increased abundance of Arsenic] which results in decreased expression of CCM2 mRNA (PMID 39836092)
- CCN1 protein inhibits the reaction [sodium arsenite results in decreased expression of CDH2 protein] (PMID 37682722)
- CCN1 protein inhibits the reaction [sodium arsenite results in decreased expression of MMP2 protein] (PMID 37682722)
- CCN1 protein inhibits the reaction [sodium arsenite results in decreased expression of VIM protein] (PMID 37682722)
- Folic Acid inhibits the reaction [sodium arsenite results in decreased expression of CCN1 protein] (PMID 37682722)
- S-Adenosylmethionine inhibits the reaction [sodium arsenite results in decreased expression of CCN1 protein] (PMID 37682722)
- S-Adenosylmethionine inhibits the reaction [sodium arsenite results in decreased stability of CCN1 mRNA] (PMID 37682722)
- sodium arsenite inhibits the reaction [CCN1 mRNA binds to IGF2BP2 protein] (PMID 37682722)
- sodium arsenite results in increased methylation of and results in decreased stability of CCN1 mRNA (PMID 37682722)
- [[sodium arsenite results in increased abundance of Arsenic] co-treated with [manganese chloride results in increased abundance of Manganese]] results in increased expression of CCN2 mRNA (PMID 39836092)
- [sodium arsenite results in increased abundance of Arsenic] which results in increased expression of CCN2 mRNA (PMID 39836092)
- Acetylcysteine inhibits the reaction [sodium arsenite results in increased expression of CCNA1 protein] (PMID 20654705)
- [[sodium arsenite results in increased abundance of Arsenic] co-treated with [manganese chloride results in increased abundance of Manganese]] results in decreased expression of CCNA2 mRNA (PMID 39836092)
- [sodium arsenite results in increased abundance of Arsenic] which results in increased expression of CCNB1 protein (PMID 36162444)
- sodium arsenite results in increased expression of and results in decreased degradation of CCNB1 protein (PMID 16614167)
- TP53 protein affects the reaction [sodium arsenite results in increased expression of and results in decreased degradation of CCNB1 protein] (PMID 16614167)
- [Zinc Acetate results in increased abundance of Zinc] inhibits the reaction [[sodium arsenite results in increased abundance of Arsenic] which results in increased expression of CCNB1 protein] (PMID 36162444)
- [[sodium arsenite results in increased abundance of Arsenic] co-treated with [manganese chloride results in increased abundance of Manganese]] results in increased expression of CCNC mRNA (PMID 39836092)
- [sodium arsenite results in increased abundance of Arsenic] which results in increased expression of CCNC mRNA (PMID 39836092)
- 2-tert-butylhydroquinone promotes the reaction [sodium arsenite results in increased expression of CCND1 protein] (PMID 26878773)
- 4,6-dimorpholino-N-(4-nitrophenyl)-1,3,5-triazin-2-amine promotes the reaction [sodium arsenite results in increased expression of CCND1 protein] (PMID 38977090)
- AKT activator SC79 inhibits the reaction [Lapatinib inhibits the reaction [sodium arsenite results in increased expression of CCND1 protein]] (PMID 32890875)
- caffeic acid phenethyl ester inhibits the reaction [sodium arsenite results in increased expression of CCND1 protein] (PMID 20420878)
- Calcitriol inhibits the reaction [[sodium arsenite results in increased abundance of Arsenic] which results in increased expression of CCND1 mRNA] (PMID 36504884)
- Calcitriol inhibits the reaction [[sodium arsenite results in increased abundance of Arsenic] which results in increased expression of CCND1 protein] (PMID 36504884)
- CTNNB1 promotes the reaction [sodium arsenite results in increased expression of CCND1 protein] (PMID 37393816)
- CXCL8 protein affects the reaction [[sodium arsenite results in increased abundance of Arsenic] which affects the expression of CCND1 protein] (PMID 33396024)
- Cycloheximide inhibits the reaction [EIF4E protein modified form inhibits the reaction [sodium arsenite results in decreased expression of CCND1 protein]] (PMID 25923732)
- Cyclosporine inhibits the reaction [sodium arsenite results in increased expression of CCND1 protein] (PMID 29528074)
- Deoxyglucose inhibits the reaction [sodium arsenite results in increased expression of CCND1 protein] (PMID 38977090)
- EIF4E protein modified form inhibits the reaction [sodium arsenite results in decreased expression of CCND1 protein] (PMID 25923732)
- ERBB2 protein affects the reaction [[sodium arsenite results in increased abundance of Arsenic] which affects the expression of CCND1 protein] (PMID 33396024)
- ERBB2 protein affects the reaction [sodium arsenite results in increased expression of CCND1 protein] (PMID 32890875)
- Erlotinib Hydrochloride inhibits the reaction [sodium arsenite results in increased expression of CCND1 protein] (PMID 19168569)
- Genistein affects the reaction [ERBB2 protein affects the reaction [[sodium arsenite results in increased abundance of Arsenic] which affects the expression of CCND1 protein]] (PMID 33396024)
- Genistein affects the reaction [[sodium arsenite results in increased abundance of Arsenic] which affects the expression of CCND1 protein] (PMID 33396024)
- [Genistein co-treated with Lapatinib] affects the reaction [[sodium arsenite results in increased abundance of Arsenic] which affects the expression of CCND1 protein] (PMID 33396024)
- Glutamine deficiency inhibits the reaction [sodium arsenite results in increased expression of CCND1 protein] (PMID 33781819)
- JUN protein promotes the reaction [sodium arsenite results in increased expression of CCND1 protein] (PMID 21726611)
- Lapatinib affects the reaction [CXCL8 protein affects the reaction [[sodium arsenite results in increased abundance of Arsenic] which affects the expression of CCND1 protein]] (PMID 33396024)
- Lapatinib inhibits the reaction [sodium arsenite results in increased expression of CCND1 protein] (PMID 32890875)
- LY 290042 affects the reaction [CXCL8 protein affects the reaction [[sodium arsenite results in increased abundance of Arsenic] which affects the expression of CCND1 protein]] (PMID 33396024)
- LY 290042 affects the reaction [[sodium arsenite results in increased abundance of Arsenic] which affects the expression of CCND1 protein] (PMID 33396024)
- MAPK8 protein promotes the reaction [sodium arsenite results in increased expression of CCND1 protein] (PMID 21726611)
- Matrines inhibits the reaction [sodium arsenite results in increased expression of CCND1 protein] (PMID 39201564)
- MIR2909 mRNA affects the reaction [sodium arsenite results in increased expression of CCND1 protein] (PMID 23562784)
- ML-265 inhibits the reaction [sodium arsenite results in increased expression of CCND1 protein] (PMID 38977090)
- monoisoamyl-2,3-dimercaptosuccinate inhibits the reaction [sodium arsenite results in decreased expression of CCND1 mRNA] (PMID 19615344)
- NFKB2 mutant form inhibits the reaction [sodium arsenite results in increased expression of CCND1 protein] (PMID 20420878)
- PKM protein affects the reaction [sodium arsenite results in increased expression of CCND1 protein] (PMID 38977090)
- prolinedithiocarbamate inhibits the reaction [sodium arsenite results in increased expression of CCND1 protein] (PMID 29528074)
- reparixin affects the reaction [[sodium arsenite results in increased abundance of Arsenic] which affects the expression of CCND1 protein] (PMID 33396024)
- roxadustat promotes the reaction [sodium arsenite results in increased expression of CCND1 protein] (PMID 38977090)
- SB 203580 inhibits the reaction [Lapatinib inhibits the reaction [sodium arsenite results in increased expression of CCND1 protein]] (PMID 32890875)
- SLC1A5 promotes the reaction [sodium arsenite results in increased expression of CCND1 protein] (PMID 37393816)
- SLC1A5 protein affects the reaction [sodium arsenite results in increased expression of CCND1 protein] (PMID 33781819)
- [sodium arsenite co-treated with tetrandrine] affects the expression of CCND1 protein (PMID 30123091)
- [sodium arsenite co-treated with tetrandrine] results in decreased expression of CCND1 protein (PMID 30123091)
- sodium arsenite promotes the reaction [CCND1 protein binds to CDK4 protein] (PMID 21726611)
- sodium arsenite promotes the reaction [Estradiol results in increased expression of CCND1 mRNA] (PMID 23804311)
- [[sodium arsenite results in increased abundance of Arsenic] co-treated with [manganese chloride results in increased abundance of Manganese]] results in increased expression of CCND1 mRNA (PMID 39836092)
- [sodium arsenite results in increased abundance of Arsenic] which affects the expression of CCND1 protein (PMID 33396024)
- [sodium arsenite results in increased abundance of Arsenic] which results in increased expression of CCND1 mRNA (PMID 36504884, 39818140, 39836092)
- [sodium arsenite results in increased abundance of Arsenic] which results in increased expression of CCND1 protein (PMID 36504884)
- [[sodium arsenite results in increased abundance of arsenite] which co-treated with HBEGF protein] results in increased expression of CCND1 mRNA (PMID 31616959)
- [[sodium arsenite results in increased abundance of arsenite] which co-treated with HBEGF protein] results in increased expression of CCND1 protein (PMID 31616959)
- STAT3 protein promotes the reaction [sodium arsenite results in increased expression of CCND1 mRNA] (PMID 28444938)
- STAT3 protein promotes the reaction [sodium arsenite results in increased expression of CCND1 protein] (PMID 28444938)
- stattic affects the reaction [[sodium arsenite results in increased abundance of Arsenic] which affects the expression of CCND1 protein] (PMID 33396024)
- U 0126 affects the reaction [CXCL8 protein affects the reaction [[sodium arsenite results in increased abundance of Arsenic] which affects the expression of CCND1 protein]] (PMID 33396024)
- U 0126 affects the reaction [[sodium arsenite results in increased abundance of Arsenic] which affects the expression of CCND1 protein] (PMID 33396024)
- U 0126 inhibits the reaction [ERBB2 protein affects the reaction [sodium arsenite results in increased expression of CCND1 protein]] (PMID 32890875)
- U 0126 inhibits the reaction [sodium arsenite results in increased expression of CCND1 protein] (PMID 29528074)
- WZB117 inhibits the reaction [4,6-dimorpholino-N-(4-nitrophenyl)-1,3,5-triazin-2-amine promotes the reaction [sodium arsenite results in increased expression of CCND1 protein]] (PMID 38977090)
- WZB117 inhibits the reaction [roxadustat promotes the reaction [sodium arsenite results in increased expression of CCND1 protein]] (PMID 38977090)
- WZB117 inhibits the reaction [sodium arsenite results in increased expression of CCND1 protein] (PMID 38977090)
- NFE2L2 protein affects the reaction [sodium arsenite results in increased expression of CCNE1 protein] (PMID 33261869)
- NQO1 protein affects the reaction [sodium arsenite results in increased expression of CCNE1 protein] (PMID 33261869)
- [sodium arsenite results in increased abundance of Arsenic] which results in decreased expression of CCNE1 mRNA (PMID 39836092)
- sodium arsenite inhibits the reaction [Estradiol results in increased expression of CCNE2 mRNA] (PMID 28880708)
- [[sodium arsenite results in increased abundance of Arsenic] co-treated with [manganese chloride results in increased abundance of Manganese]] results in decreased expression of CCNE2 mRNA (PMID 39836092)
- [sodium arsenite results in increased abundance of Arsenic] which results in decreased expression of CCNE2 mRNA (PMID 39836092)
- [[sodium arsenite results in increased abundance of Arsenic] co-treated with [manganese chloride results in increased abundance of Manganese]] results in decreased expression of CCNG2 mRNA (PMID 39836092)
- [sodium arsenite results in increased abundance of Arsenic] which results in decreased expression of CCNG2 mRNA (PMID 39836092)
- [[sodium arsenite results in increased abundance of Arsenic] co-treated with [manganese chloride results in increased abundance of Manganese]] results in increased expression of CCNJ mRNA (PMID 39836092)
- [sodium arsenite results in increased abundance of Arsenic] which results in increased expression of CCNJ mRNA (PMID 39836092)
- [sodium arsenite results in increased abundance of Arsenic] which results in decreased expression of CCNL2 mRNA (PMID 39836092)
- [[sodium arsenite results in increased abundance of Arsenic] co-treated with [manganese chloride results in increased abundance of Manganese]] results in increased expression of CCSAP mRNA (PMID 39836092)
- [sodium arsenite results in increased abundance of Arsenic] which results in increased expression of CCSAP mRNA (PMID 39836092)
- sodium arsenite inhibits the reaction [H3-3A protein binds to CCT2 protein] (PMID 37734572)
- [[sodium arsenite results in increased abundance of Arsenic] co-treated with [manganese chloride results in increased abundance of Manganese]] results in increased expression of CCT4 mRNA (PMID 39836092)
- [[sodium arsenite results in increased abundance of Arsenic] co-treated with [manganese chloride results in increased abundance of Manganese]] results in decreased expression of CD109 mRNA (PMID 39836092)
- [sodium arsenite results in increased abundance of Arsenic] which results in decreased expression of CD109 mRNA (PMID 39836092)
- sodium arsenite inhibits the reaction [[TNF protein co-treated with CSF2 protein] results in increased expression of CD1A protein] (PMID 23164666)
- [sodium arsenite results in increased abundance of Arsenic] which results in decreased expression of CD200R1 protein (PMID 34952004)
- sodium arsenite inhibits the reaction [[TNF protein co-treated with CSF2 protein] results in increased expression of CD209 protein] (PMID 23164666)
- [[sodium arsenite results in increased abundance of Arsenic] co-treated with [manganese chloride results in increased abundance of Manganese]] results in decreased expression of CD24 mRNA (PMID 39836092)
- [sodium arsenite results in increased abundance of Arsenic] which results in decreased expression of CD24 mRNA (PMID 39836092)
- [[sodium arsenite results in increased abundance of Arsenic] co-treated with [manganese chloride results in increased abundance of Manganese]] results in decreased expression of CD248 mRNA (PMID 39836092)
- [sodium arsenite results in increased abundance of Arsenic] which results in decreased expression of CD248 mRNA (PMID 39836092)
- sodium arsenite promotes the reaction [STAT3 protein binds to CD274 promoter] (PMID 34953898)
- STAT3 protein promotes the reaction [sodium arsenite results in increased expression of CD274 protein] (PMID 34953898)
- WFDC21P mRNA promotes the reaction [sodium arsenite results in increased expression of CD274 protein] (PMID 34953898)
- [sodium arsenite results in increased abundance of Arsenic] which results in increased expression of CD2AP mRNA (PMID 39836092)
- [[sodium arsenite results in increased abundance of Arsenic] co-treated with [manganese chloride results in increased abundance of Manganese]] results in increased expression of CD320 mRNA (PMID 39836092)
- monoisoamyl-2,3-dimercaptosuccinate inhibits the reaction [sodium arsenite results in decreased expression of CD34 mRNA] (PMID 19615344)
- sodium arsenite results in decreased expression of and affects the splicing of CD36 mRNA (PMID 25879800)
- 2-(4-morpholinyl)-8-phenyl-4H-1-benzopyran-4-one inhibits the reaction [CXCL8 protein promotes the reaction [[sodium arsenite results in increased abundance of Arsenic] which results in increased expression of CD44 protein]] (PMID 33396024)
- 2-(4-morpholinyl)-8-phenyl-4H-1-benzopyran-4-one inhibits the reaction [[sodium arsenite results in increased abundance of Arsenic] which results in increased expression of CD44 protein] (PMID 33396024)
- CTNNB1 promotes the reaction [sodium arsenite results in increased expression of CD44 protein] (PMID 37393816)
- CXCL8 protein promotes the reaction [[sodium arsenite results in increased abundance of Arsenic] which results in increased expression of CD44 protein] (PMID 33396024)
- ERBB2 protein promotes the reaction [[sodium arsenite results in increased abundance of Arsenic] which results in increased expression of CD44 protein] (PMID 33396024)
- [Genistein co-treated with Lapatinib] inhibits the reaction [[sodium arsenite results in increased abundance of Arsenic] which results in increased expression of CD44 protein] (PMID 33396024)
- Genistein inhibits the reaction [ERBB2 protein promotes the reaction [[sodium arsenite results in increased abundance of Arsenic] which results in increased expression of CD44 protein]] (PMID 33396024)
- Lapatinib inhibits the reaction [CXCL8 protein promotes the reaction [[sodium arsenite results in increased abundance of Arsenic] which results in increased expression of CD44 protein]] (PMID 33396024)
- Lapatinib inhibits the reaction [[sodium arsenite results in increased abundance of Arsenic] which results in increased expression of CD44 protein] (PMID 33396024)
- reparixin inhibits the reaction [[sodium arsenite results in increased abundance of Arsenic] which results in increased expression of CD44 protein] (PMID 33396024)
- SLC1A5 promotes the reaction [sodium arsenite results in increased expression of CD44 protein] (PMID 37393816)
- SNAI1 protein affects the reaction [[sodium arsenite results in increased abundance of Arsenic] which results in increased expression of CD44 protein] (PMID 33396024)
- [sodium arsenite co-treated with Tretinoin] results in increased expression of CD44 protein (PMID 39571964)
- [sodium arsenite results in increased abundance of Arsenic] which results in increased expression of CD44 protein (PMID 33396024)
- stattic inhibits the reaction [CXCL8 protein promotes the reaction [[sodium arsenite results in increased abundance of Arsenic] which results in increased expression of CD44 protein]] (PMID 33396024)
- stattic inhibits the reaction [[sodium arsenite results in increased abundance of Arsenic] which results in increased expression of CD44 protein] (PMID 33396024)
- U 0126 inhibits the reaction [CXCL8 protein promotes the reaction [[sodium arsenite results in increased abundance of Arsenic] which results in increased expression of CD44 protein]] (PMID 33396024)
- U 0126 inhibits the reaction [[sodium arsenite results in increased abundance of Arsenic] which results in increased expression of CD44 protein] (PMID 33396024)
- [sodium arsenite results in increased abundance of Arsenic] which results in decreased expression of CD46 mRNA (PMID 39836092)
- [sodium arsenite results in increased abundance of Arsenic] which results in decreased expression of CD47 mRNA (PMID 39836092)
- [sodium arsenite co-treated with Tretinoin] results in decreased expression of CD58 protein (PMID 39571964)
- [[sodium arsenite results in increased abundance of Arsenic] co-treated with [manganese chloride results in increased abundance of Manganese]] results in increased expression of CD68 mRNA (PMID 39836092)
- sodium arsenite inhibits the reaction [IFNG protein results in increased expression of CD74 mRNA] (PMID 30021835)
- [[sodium arsenite results in increased abundance of Arsenic] co-treated with [manganese chloride results in increased abundance of Manganese]] results in increased expression of CD82 mRNA (PMID 39836092)
- [[sodium arsenite results in increased abundance of Arsenic] co-treated with [manganese chloride results in increased abundance of Manganese]] results in increased expression of CD83 mRNA (PMID 39836092)
- [sodium arsenite results in increased abundance of Arsenic] which results in increased expression of CD83 mRNA (PMID 39836092)
- [sodium arsenite results in increased abundance of Arsenic] which results in decreased expression of CD9 mRNA (PMID 39836092)
- [[sodium arsenite results in increased abundance of Arsenic] co-treated with [manganese chloride results in increased abundance of Manganese]] results in decreased expression of CD99 mRNA (PMID 39836092)
